Organism: Xylella fastidiosa (strain Temecula1 / ATCC 700964)

Member: Glucans biosynthesis protein D, gene opgD (PD_2042), UniProt Q879Z7
  Location: Periplasm
  Function: Probably involved in the control of the structural glucose backbone of osmoregulated periplasmic glucans (OPGs).
Member: Glucans biosynthesis glucosyltransferase H, gene opgH (PD_1156), UniProt Q87CC5, EC 2.4.1.-
  Location: Cell inner membrane; Multi-pass membrane protein
  Function: Involved in the biosynthesis of osmoregulated periplasmic glucans (OPGs).
  Evidence for the pathway: by sequence model

Pathway: osmoregulated periplasmic glucan (OPG) biosynthesis (glycan metabolism) in Xylella fastidiosa (strain Temecula1 / ATCC 700964).
